trans-neoxanthin (cpd26554) in ModelSEED biochemistry

formula C40H56O4, charge 0, mass 600.0; SMILES C/C(C=C=C1C(C)(C)C[C@H](O)C[C@@]1(C)O)=C\C=C\C(C)=C\C=C\C=C(C)\C=C\C=C(C)\C=C\[C@@]12O[C@]1(C)C[C@@H](O)CC2(C)C; InChIKey PGYAYSRVSAJXTE-CLONMANBSA-N

MetaCyc CPD1F-135

Formed in:
- Violaxanthin <=> trans-neoxanthin (rxn26507, EC 5.3.99.9)
Consumed in:
- O2 + trans-neoxanthin => C25-Allenic-apo-aldehyde + 2-trans,4-trans-xanthoxin (rxn23660, EC 1.13.11.-)
- trans-neoxanthin <=> 9'-cis-Neoxanthin (rxn24593, EC 5.2.1.-)
- trans-neoxanthin + Donor-H2 <=> Acceptor + 7,8-dihydro-neoxanthin (rxn41617)
- trans-neoxanthin => H2O + Diadinoxanthin (rxn44470)